alantolactone
Homo sapiens, Comparative Toxicogenomics Database, MeSH C004363

Alantolactone results in increased cleavage of protein:
- BID, CASP3, CASP8, CASP9, PARP1 (PMID 22721982)

Alantolactone results in increased expression of protein:
- BAK1, BCL2, TP53 (PMID 22721982)
- BAX (PMID 24252419)

Alantolactone results in decreased expression of protein:
- BAX, RELA (PMID 22721982)
- BCL2, PRSS50 (PMID 24252419)

Alantolactone results in increased activity of protein:
- CASP9 (PMID 24252419)

Alantolactone results in decreased expression of mRNA:
- PRSS50 (PMID 24252419)

Effects on cell and tissue processes:
- alantolactone results in increased apoptotic DNA fragmentation, in Breast, Cell Line, Tumor (PMID 24252419)
- alantolactone results in increased apoptotic DNA fragmentation, in Hep G2 Cells (PMID 24252419)
- PRSS50 protein inhibits the reaction [alantolactone results in increased apoptotic DNA fragmentation], in Breast, Cell Line, Tumor (PMID 24252419)
- alantolactone results in decreased cell population proliferation, in Hep G2 Cells (PMID 24252419)
- alantolactone results in decreased cell population proliferation, in Breast, Cell Line, Tumor (PMID 24252419)
- alantolactone results in decreased cell population proliferation, in Hepatocytes, Cell Line, Tumor (PMID 24252419)
- alantolactone results in decreased cell population proliferation, in Liver, Cell Line, Tumor (PMID 24252419)
- alantolactone results in decreased cell population proliferation, in Stomach, Cell Line, Tumor (PMID 24252419)
- alantolactone results in decreased cellular metabolic process, in Stomach, Cell Line, Tumor (PMID 37142148)
- alantolactone results in increased positive regulation of programmed cell death, in Erythrocytes (PMID 25533522)
